Coenzyme A biosynthesis in Rickettsia typhi (strain ATCC VR-144 / Wilmington)

Class: Cofactor biosynthesis

Sub-pathway: CoA from (R)-pantothenate
Step 5 of 5: Dephospho-CoA kinase, gene coaE (RT0717), UniProt Q68W17, EC 2.7.1.24
  3'-dephospho-CoA + ATP = ADP + CoA + H(+) [RHEA:18245]
  Location: Cytoplasm
  Function: Catalyzes the phosphorylation of the 3'-hydroxyl group of dephosphocoenzyme A to form coenzyme A.
  Evidence for the pathway: by sequence model
